MAP2K5 (Homo sapiens): relations recorded in Comparative Toxicogenomics Database
Gene-to-gene relations here were derived automatically, often by joining two papers through a shared chemical. They need not mean that one gene acts on the other.

MAP2K5 controls expression of KLF2 [PMID 19815564]; KLF4 [PMID 29104011]; NOS3 [PMID 19815564]; THBD [PMID 19815564].
MAP2K5 has its expression controlled by INS [PMID 28628672]; NOG [PMID 27188386].
MAP2K5 is affected by 17beta-estradiol [PMID 14699072, 22574217, 23094148, 31614463]; 2,3,7,8-tetrachlorodibenzodioxine [PMID 19465110, 21296121]; 3-isobutyl-1-methyl-7H-xanthine [PMID 28628672]; 4,4'-sulfonyldiphenol [PMID 28628672, 31601247]; 4-hydroxynon-2-enal [PMID 12419474]; 5-azacytidine [PMID 20823114]; Arsenic [PMID 25304211]; CGP 52608 [PMID 28238834]; Copper [PMID 30911355]; N(alpha)-methyl-L-tryptophan [PMID 31054353]; N,N,N',N'-tetrakis(2-pyridylmethyl)ethylenediamine [PMID 12888634]; N-methyl-4-phenylpyridinium [PMID 25234470]; Sulfates [PMID 25395096]; acetylsalicylic acid [PMID 15928584]; all-trans-retinoic acid [PMID 33167477]; aristolochic acid A [PMID 33212167]; benzo[a]pyrene [PMID 20064835, 20106945, 21632981, 30157460]; bisphenol A [PMID 22576693, 25181051, 28505145, 28628672, 31601247]; butanal [PMID 26079696]; caffeic acid [PMID 19442820]; carbamazepine [PMID 24752500]; chelator [PMID 30911355]; dexamethasone [PMID 28628672]; diclofenac [PMID 24752500]; dorsomorphin [PMID 27188386].
MAP2K5 is affected by hesperidin [PMID 34984768]; hydrogen peroxide [PMID 12419474]; indometacin [PMID 28628672]; methylmercury chloride [PMID 28001369]; paracetamol [PMID 22230336, 33387578]; potassium chromate [PMID 22714537]; silicon dioxide [PMID 25351596]; tert-butyl hydroperoxide [PMID 12419474]; thapsigargin [PMID 19442820]; urethane [PMID 28818685]; valproic acid [PMID 23179753, 26272509, 27188386].
MAP2K5 is in a complex with RORA.